Pathway figure: Schematic drawing of the signaling pathway by which Melatonin stimulates dendrite formation
Paper: Melatonin Stimulates Dendrite Formation and Complexity in the Hilar Zone of the Rat Hippocampus: Participation of the Ca++/Calmodulin Complex. Aline Domínguez-Alonso, et al. Int J Mol Sci. 2015 Jan;16(1):1907-1927. PMC4307341, F9

Caption: Schematic drawing of the signaling pathway by which Melatonin stimulates dendrite formation. Melatonin (MEL) binds to membrane receptors (MT2/MT1) to activate PKC through the diacylglycerol (DAG) pathway. Also, the indoleamine can diffuse through the plasmatic membrane to directly interact with protein kinase C (PKC). This enzyme may phosphorylate calmodulin (CaM), which can bind to Ca2+/CaM Kinase II (CaMKII) with higher affinity. CaM-activated CaMKII undergoes autophosphorylation which induces its targeting to the cytoskeletal compartment where it binds and phosphorylates MAP2 to constitute dendrites. Also, PKC may increase CaM levels in the soluble fraction by an enhanced biosynthesis or by targeting from the cytoskeletal to the soluble compartment.
